Reactions with no subsystem in Homo sapiens (part 12 of 12)
Subsystem of Bordbar2010_Macrophage_Metabolism (BioModels MODEL1011090001), a genome-scale metabolic model of Homo sapiens. It holds 1826 reactions.

- R group 2 Coenzyme A homo sapiens + Chsterol c -> CoA + Cholesterol ester in the endoplasmic_reticulum. Sterol O-acyltransferase (acyl-Coenzyme A: cholesterol acyltransferase) 1, no gene assigned.
- Zymosterol C27H44O -> 5alpha-Cholesta-7,24-dien-3beta-ol in the endoplasmic_reticulum. 3-beta-hydroxysteroid-delta(8),delta(7)-isomerase (EC 5.3.3.5), no gene assigned.
- 5alpha-Cholesta-7,24-dien-3beta-ol + FADH2 -> FAD + 5alpha-Cholest-7-en-3beta-ol in the endoplasmic_reticulum. 24-dehydrocholesterol reductase [Precursor], no gene assigned.
- 5alpha-Cholesta-7,24-dien-3beta-ol + H+ + NADPH + O2 -> 7-Dehydrodesmosterol + 2 H2O + NADP+ in the endoplasmic_reticulum. Lathosterol oxidase, no gene assigned.
- 7-Dehydrodesmosterol + H+ + NADPH -> Desmosterol; 3beta-cholesta-5,24-dien-3-ol + NADP+ in the endoplasmic_reticulum. 7-dehydrocholesterol reductase (EC 1.3.1.21), no gene assigned.
- Desmosterol; 3beta-cholesta-5,24-dien-3-ol + FADH2 -> Chsterol c + FAD in the endoplasmic_reticulum. 24-dehydrocholesterol reductase [Precursor], no gene assigned.
- 4 Methylzymosterol intermediate 2 C28H44O + NAD+ + O2 -> CO2 + H+ + NADH + Zymosterol intermediate 2 C27H42O in the endoplasmic_reticulum. C-4 methyl sterol oxidase, no gene assigned.
- 4 Methylzymosterol intermediate 1 C29H46O3 + NAD+ -> 4 Methylzymosterol intermediate 2 C28H44O + CO2 + H+ + NADH in the endoplasmic_reticulum. C-3 sterol dehydrogenase (4-methylzymosterol) (EC 5.3.3.1), no gene assigned.
- CMP-N-acetylneuraminate + Lc4Cer -> (Gal)3 (Glc)1 (GlcNAc)1 (Cer)1 + CMP C9H12N3O8P + H+ in the Golgi. ST3 beta-galactoside alpha-2,3-sialyltransferase 3, no gene assigned.
- (Gal)3 (Glc)1 (GlcNAc)1 (Cer)1 + GDP-L-fucose -> IV3-a-Neu5Ac,III4-a-Fuc-Lc4Cer + GDP C10H12N5O11P2 + H+ in the Golgi. Fucosyltransferase 3 (galactoside 3(4)-L-fucosyltransferase, Lewis blood group included) 1, no gene assigned.
- CMP-N-acetylneuraminate + Lactoneotetraosylceramide -> Sialyl-3-paragloboside + CMP C9H12N3O8P + H+ in the Golgi. Type 2 lactosamine alpha-2,3-sialyltransferase (EC 2.4.99.10), no gene assigned.
- Sialyl-3-paragloboside + GDP-L-fucose -> IV3-a-NeuAc,III3-a-Fuc-nLc4Cer + GDP C10H12N5O11P2 + H+ in the Golgi. Alpha-(1,3)-fucosyltransferase, no gene assigned.
- Sialyl-3-paragloboside + CMP-N-acetylneuraminate -> 3',8'-LD1 + CMP C9H12N3O8P + H+ in the Golgi. Alpha-2,8-sialyltransferase 8E, no gene assigned.
- CMP-N-acetylneuraminate + I-antigen -> VI3NeuAc-nLc6Cer + CMP C9H12N3O8P + H+ in the Golgi. Type 2 lactosamine alpha-2,3-sialyltransferase, no gene assigned.
- CMP-N-acetylneuraminate + GA2 (homo sapiens) -> CMP C9H12N3O8P + GM2alpha (homo sapiens) + H+ in the Golgi. Alpha-N-acetylgalactosaminide alpha-2,6-sialyltransferase 2, no gene assigned.
- CMP-N-acetylneuraminate + GM1alpha (homo sapiens) -> CMP C9H12N3O8P + GD1beta (homo sapiens) + H+ in the Golgi. Alpha-N-acetylgalactosaminide alpha-2,6-sialyltransferase 2, no gene assigned.
- CoA + Stearidonyl carnitine -> L-Carnitine + Stearidonyl coenzyme A in the mitochondrion. Carnitine transferase, no gene assigned.
- Dehydroepiandrosterone sulfate + H2O -> Dehydroepiandrosterone + H+ + Sulfate in the cytoplasm. Steryl-sulfatase (EC 3.1.6.2), no gene assigned.
- ATP C10H12N5O13P3 + H+ + Sulfate -> Adenosine 5'-phosphosulfate + Diphosphate in the cytoplasm. Sulfate adenylyltransferase (EC 2.7.7.4), no gene assigned.
- Adenosine 5'-phosphosulfate + ATP C10H12N5O13P3 -> ADP C10H12N5O10P2 + H+ + 3'-Phosphoadenylyl sulfate in the cytoplasm. Adenylyl-sulfate kinase (EC 2.7.1.25), no gene assigned.
- 4-Nitrophenol + 3'-Phosphoadenylyl sulfate -> 4-Nitrophenyl sulfate + H+ + Adenosine 3',5'-bisphosphate in the cytoplasm. 4-Nitrophenol Sulfotransferase, no gene assigned.
- H2O + 3'-Phosphoadenylyl sulfate -> Adenosine 5'-phosphosulfate + Phosphate in the cytoplasm. 3'-Phospho-5'-adenylyl sulfate 3'-phosphohydrolase (EC 3.1.3.7), no gene assigned.
- Chsterol c + 3'-Phosphoadenylyl sulfate -> Cholesterol sulfate + H+ + Adenosine 3',5'-bisphosphate in the cytoplasm. Steroid sulfotransferase (EC 2.8.2.2), no gene assigned.
- Cholesterol sulfate + H2O -> Chsterol c + H+ + Sulfate in the cytoplasm. Steryl-sulfatase (EC 3.1.6.2), no gene assigned.
- Estrone cytosol + 3'-Phosphoadenylyl sulfate -> Estrone 3-sulfate + H+ + Adenosine 3',5'-bisphosphate in the cytoplasm. Estrogen sulfotransferase (EC 2.8.2.4), no gene assigned.
- Estrone 3-sulfate + H2O -> Estrone cytosol + H+ + Sulfate in the cytoplasm. Steryl-sulfatase (EC 3.1.6.2), no gene assigned.
- Estrone cytosol + H+ + NADPH <-> Estradiol c + NADP+ in the cytoplasm. Testicular 17-beta-hydroxysteroid dehydrogenase (EC 1.1.1.51, 1.1.1.62), no gene assigned.
- 3'-Phosphoadenylyl sulfate + Prgnlone c -> H+ + Adenosine 3',5'-bisphosphate + Pregnenolone sulfate in the cytoplasm. Steroid sulfotransferase (EC 2.8.2.2), no gene assigned.
- H2O + Pregnenolone sulfate -> H+ + Prgnlone c + Sulfate in the cytoplasm. Steryl-sulfatase (EC 3.1.6.2), no gene assigned.
- NAD+ + Prgnlone c -> H+ + NADH + Prgstrn c in the cytoplasm. 3 beta-hydroxysteroid dehydrogenase/delta 5-->4-isomerase type I (EC 5.3.3.1), no gene assigned.
- 3'-Phosphoadenylyl sulfate + Triiodothyronine -> H+ + Adenosine 3',5'-bisphosphate + Triiodothyronine sulfate in the cytoplasm. Triiodothyronine Sulfotransferase (EC 2.8.2.1), no gene assigned.
- Dehydroepiandrosterone sulfate + H2O -> Dehydroepiandrosterone + H+ + Sulfate in the endoplasmic_reticulum. Steryl-sulfatase (EC 3.1.6.2), no gene assigned.
- Dehydroepiandrosterone + NAD+ -> Androst-4-ene-3,17-dione + H+ + NADH in the endoplasmic_reticulum. 3 beta-hydroxysteroid dehydrogenase/delta 5-->4-isomerase type I (EC 5.3.3.1), no gene assigned.
- Androst-4-ene-3,17-dione + H+ + NADH -> NAD+ + Tststerone c in the endoplasmic_reticulum. 17-beta-hydroxysteroid dehydrogenase (EC 1.1.1.51), no gene assigned.
- H+ + NADPH + Tststerone c -> 5alpha-Dihydrotestosterone + NADP+ in the endoplasmic_reticulum. 3-oxo-5-alpha-steroid 4-dehydrogenase (EC 1.3.1.3), no gene assigned.
- 5alpha-Dihydrotestosterone + UDP-D-glucuronate -> 5alpha-Dihydrotestosterone glucuronide + UDP C9H11N2O12P2 in the endoplasmic_reticulum. UDP-glucuronosyltransferase 1-10 precursor, microsomal, no gene assigned.
- H2O + UDP C9H11N2O12P2 -> H+ + Phosphate + UMP C9H11N2O9P in the endoplasmic_reticulum. Nucleoside-diphosphatase (UDP), endoplasmic reticulum (EC 3.1.3.2, 3.6.1.5, 3.6.1.6), no gene assigned.
- Bilirubin cytosol + 2 H+ + UDP-D-glucuronate <-> Bilirubin monoglucuronide + UDP C9H11N2O12P2 in the endoplasmic_reticulum. UDP-glucuronosyltransferase 1-10 precursor, microsomal (EC 2.4.1.17), no gene assigned.
- Tststerone c + UDP-D-glucuronate -> Testosterone 3-glucosiduronic acid + UDP C9H11N2O12P2 in the endoplasmic_reticulum. UDP-glucuronosyltransferase 1-10 precursor, microsomal (EC 2.4.1.17), no gene assigned.
- Androst-4-ene-3,17-dione + H+ + NADPH -> NADP+ + Tststerone c in the endoplasmic_reticulum. Testicular 17-beta-hydroxysteroid dehydrogenase (EC 1.1.1.64), no gene assigned.
- Androst-4-ene-3,17-dione + H+ + NADPH -> 5alpha-androstane-3,17-dione + NADP+ in the endoplasmic_reticulum. 3-oxo-5-alpha-steroid 4-dehydrogenase (EC 1.3.1.22), no gene assigned.
- 5alpha-androstane-3,17-dione + H+ + NADH <-> Andrstrn c + NAD+ in the endoplasmic_reticulum. 3 alpha-hydroxysteroid dehydrogenase (type 3) (EC 1.1.1.50), no gene assigned.
- Andrstrn c + H+ + NADPH + 1.5 O2 -> 16alpha-hydroxydehydroepiandrosterone + 2 H2O + NADP+ in the endoplasmic_reticulum. 17-beta-hydroxysteroid dehydrogenase (type 7), no gene assigned.
- 16alpha-hydroxydehydroepiandrosterone + H+ + NADH -> 5alpha-androstane-3,17-dione + H2O + NAD+ in the endoplasmic_reticulum. 3 beta-hydroxysteroid dehydrogenase type 1, no gene assigned.
- 5alpha-androstane-3,17-dione + H+ + NADPH <-> Andrstrn c + NADP+ in the endoplasmic_reticulum. 3 alpha-hydroxysteroid dehydrogenase (type 3) (EC 1.1.1.50), no gene assigned.
- Andrstrn c + UDP-D-glucuronate -> Androsterone glucuronide + UDP C9H11N2O12P2 in the endoplasmic_reticulum. UDP-glucuronosyltransferase 1-10 precursor, microsomal (EC 2.4.1.17), no gene assigned.
- 16alpha-hydroxydehydroepiandrosterone + H+ + NADPH -> 5alpha-androstane-3,17-dione + H2O + NADP+ in the endoplasmic_reticulum. 3 beta-hydroxysteroid dehydrogenase type 1, no gene assigned.
- Estrone 3-sulfate + H2O -> Estrone cytosol + H+ + Sulfate in the endoplasmic_reticulum. Steryl-sulfatase (EC 3.1.6.2), no gene assigned.
- Estrone cytosol + H+ + NADPH -> Estradiol c + NADP+ in the endoplasmic_reticulum. Testicular 17-beta-hydroxysteroid dehydrogenase (EC 1.1.1.51, 1.1.1.62), no gene assigned.
- Estradiol c + H+ + NADPH + O2 -> H2O + 4,17 dihydroxy estradiol + NADP+ in the endoplasmic_reticulum. Cytochrome P450 1B1, no gene assigned.
- Estradiol c + UDP-D-glucuronate -> 17beta-estradiol 3-glucosiduronic acid + UDP C9H11N2O12P2 in the endoplasmic_reticulum. UDP-glucuronosyltransferase 1-10 precursor, microsomal (EC 2.4.1.17), no gene assigned.
- Estrone cytosol + H+ + NADH -> Estradiol c + NAD+ in the endoplasmic_reticulum. 17-beta-hydroxysteroid dehydrogenase (EC 1.1.1.51, 1.1.1.62), no gene assigned.
- Estrone cytosol + UDP-D-glucuronate -> Estrone 3-glucosiduronic acid + UDP C9H11N2O12P2 in the endoplasmic_reticulum. UDP-glucuronosyltransferase 1-10 precursor, microsomal (EC 2.4.1.17), no gene assigned.
- Cholesterol sulfate + H2O -> Chsterol c + H+ + Sulfate in the endoplasmic_reticulum. Steryl-sulfatase (EC 3.1.6.2), no gene assigned.
- H2O + Pregnenolone sulfate -> H+ + Prgnlone c + Sulfate in the endoplasmic_reticulum. Steryl-sulfatase (EC 3.1.6.2), no gene assigned.
- NAD+ + Prgnlone c -> H+ + NADH + Prgstrn c in the endoplasmic_reticulum. 3 beta-hydroxysteroid dehydrogenase/delta 5-->4-isomerase type I (EC 5.3.3.1), no gene assigned.
- DTDPglucose -> DTDP-4-dehydro-6-deoxy-D-glucose + H2O in the cytoplasm. DTDPglucose 4,6-dehydratase (EC 4.2.1.46), no gene assigned.
- H2O + Thiamine diphosphate -> H+ + Phosphate + Thiamin monophosphate in the mitochondrion. Thiamin pyrophosphatase, mitochondrial (EC 3.6.1, 3.6.1.-, 3.6.1.15), no gene assigned.
- CoA + Tetracosapentaenoyl carnitine -> L-Carnitine + Tetracosapentaenoyl coenzyme A, n-3 in the mitochondrion. Carnitine transferase, no gene assigned.
- CoA + Tetracosapentaenoyl carnitine -> L-Carnitine + Tetracosapentaenoyl coenzyme A, n-6 in the mitochondrion. Carnitine transferase, no gene assigned.
- CoA + Tetracosatetraenoyl carnitine -> L-Carnitine + Tetracosatetraenoyl coenzyme A in the mitochondrion. Carnitine transferase, no gene assigned.
- H2O + O-Phospho-L-homoserine -> Phosphate + thr-L in the cytoplasm. Threonine synthase (EC 4.2.3.1), no gene assigned.
- thr-L -> 2-Oxobutanoate + Ammonium in the cytoplasm. L-threonine deaminase (EC 4.3.1.19), no gene assigned.
- CoA + Timnodonyl carnitine -> L-Carnitine + Timnodonyl coenzyme A in the mitochondrion. Carnitine transferase, no gene assigned.
- H+ + NADPH + Ubiquinone-10 -> NADP+ + Ubiquinol-10 in the cytoplasm. Thioredoxin (ubiquinone 10) reductase (NADPH), no gene assigned.
- H+ + NADH + Ubiquinone-10 -> NAD+ + Ubiquinol-10 in the cytoplasm. Thioredoxin (ubiquinone 10) reductase (NADH), no gene assigned.
- H+ + NADPH + Oxidized thioredoxin -> NADP+ + Reduced thioredoxin in the mitochondrion. Thioredoxin reductase  NADPH (EC 1.6.4.5, 1.8.1.9), no gene assigned.
- H2O + Trehalose -> 2 glc-D in the cytoplasm. Alpha,alpha-trehalase (EC 3.2.1.28), no gene assigned.
- H2O + Trehalose -> 2 glc-D in the extracellular. Alpha,alpha-trehalase (EC 3.2.1.28), no gene assigned.
- O2 + trp-L -> L Formylkynurenine C11H12N2O4 in the cytoplasm. L Tryptophanoxygen 2 3 oxidoreductase  decyclizing (EC 1.13.11.11, 1.13.11.52), no gene assigned.
- L Formylkynurenine C11H12N2O4 + H2O -> ala-L + H+ + N-Formylanthranilate in the cytoplasm. L-Formylkynurenine hydrolase (EC 3.7.1.3), no gene assigned.
- CoA + Tetradecanoyl carnitine -> L-Carnitine + Tetradecanoyl-CoA (n-C14:0CoA) in the mitochondrion. Carnitine transferase, no gene assigned.
- 6 CoA + 6 FAD + 6 H2O + 6 NAD+ + Tetradecanoyl-CoA (n-C14:0CoA) -> 7 Acetyl-CoA + 6 FADH2 + 6 H+ + 6 NADH in the mitochondrion. Beta oxidation of long chain fatty acid, no gene assigned.
- H+ + UDP-D-glucuronate -> CO2 + UDP-D-xylose in the Golgi. UDP-D-glucuronate decarboxylase, Golgi apparatus (EC 4.1.1.35), no gene assigned.
- glc-D + UDPgalactose -> H+ + Lactose C12H22O11 + UDP C9H11N2O12P2 in the Golgi. UDPgalactose:D-glucose 4-beta-D-galactosyltransferase, Golgi apparatus (EC 2.4.1.22), no gene assigned.
- Ceramide (homo sapiens) + UDPglucose -> Glucocerebroside (homo sapiens) + H+ + UDP C9H11N2O12P2 in the endoplasmic_reticulum. Ceramide glucosyltransferase, no gene assigned.
- Bilirubin cytosol + 2 UDP-D-glucuronate -> Bilirubin beta-diglucuronide + 2 UDP C9H11N2O12P2 in the endoplasmic_reticulum. UDP-glucuronosyltransferase 1-10 precursor, microsomal (EC 2.4.1.95), no gene assigned.
- Retinoate + UDP-D-glucuronate -> Retinoyl glucuronide + UDP C9H11N2O12P2 in the endoplasmic_reticulum. UDP-glucuronosyltransferase 1-10 precursor, microsomal (EC 2.4.1.17), no gene assigned.
- 13-cis-retn + UDP-D-glucuronate -> 13-cis-retnglc + UDP C9H11N2O12P2 in the endoplasmic_reticulum. UDP-glucuronosyltransferase 1-10 precursor, microsomal (13-cis), no gene assigned.
- 3alpha-Hydroxy-5beta-androstan-17-one + UDP-D-glucuronate -> Etiocholan-3alpha-ol-17-one 3-glucuronide + UDP C9H11N2O12P2 in the endoplasmic_reticulum. UDP-glucuronosyltransferase 1-10 precursor, microsomal (EC 2.4.1.17), no gene assigned.
- Estriol c + UDP-D-glucuronate -> 16-Glucuronide-estriol + UDP C9H11N2O12P2 in the endoplasmic_reticulum. UDP-glucuronosyltransferase 1-10 precursor, microsomal (EC 2.4.1.17), no gene assigned.
- ATP C10H12N5O13P3 + UMP C9H11N2O9P <-> ADP C10H12N5O10P2 + UDP C9H11N2O12P2 in the mitochondrion. UMP kinase (mitochondrial, ATP) (EC 2.7.4.14, 2.7.4.22, 2.7.4.4), no gene assigned.
- ATP C10H12N5O13P3 + UDP C9H11N2O12P2 <-> ADP C10H12N5O10P2 + UTP C9H11N2O15P3 in the mitochondrion. ATP:UDP phosphotransferase, mitochondria (EC 2.7.4.6), no gene assigned.
- D-Glucuronate + H+ <-> D-glucurono-6,3-lactone + H2O in the endoplasmic_reticulum. Uronolactonase, endoplasmic reticulum (EC 3.1.1.19), no gene assigned.
- CoA + Vaccenyl carnitine -> L-Carnitine + Vaccenyl coenzyme A in the mitochondrion. Carnitine transferase, no gene assigned.
- 5 CoA + 4 FAD + 5 H2O + 5 NAD+ + Vaccenyl coenzyme A -> 5 Acetyl-CoA + 4 FADH2 + 5 H+ + 5 NADH + Octanoyl-CoA (n-C8:0CoA) in the mitochondrion. Beta oxidation  fatty acid, no gene assigned.
- H+ + NADPH + O2 + Vitamin D2; ergocalciferol -> 25-Hydroxyvitamin D2 + H2O + NADP+ in the mitochondrion. Vitamin D-25-hydroxylase (D2), no gene assigned.
- 25-Hydroxyvitamin D2 + H+ + NADPH + O2 -> 24R,25-Dihyoxyvitamin D2 + H2O + NADP+ in the mitochondrion. 24,25VITD2Hm, no gene assigned.
- 24R,25-Dihyoxyvitamin D2 + H+ + NADPH + O2 -> 1-alpha,24R,25-Trihydroxyvitamin D2 + H2O + NADP+ in the mitochondrion. 1a,24,25VITD2Hm, no gene assigned.
- 25-Hydroxyvitamin D2 + H+ + NADPH + O2 -> 1-alpha,25-Dihydroxyvitamin D2 + H2O + NADP+ in the mitochondrion. 1-alpha-Vitamin D-25-hydroxylase (D2), no gene assigned.
- 1-alpha,25-Dihydroxyvitamin D2 + H+ + NADPH + O2 -> 1-alpha,24R,25-Trihydroxyvitamin D2 + H2O + NADP+ in the mitochondrion. 1a,25VITD2Hm, no gene assigned.
- H+ + NADPH + O2 + Calciol; (+)-Vitamin D3 -> 25-Hydroxyvitamin D3 + H2O + NADP+ in the mitochondrion. Vitamin D-25-hydroxylase (D3) (EC 1.14.13.159), no gene assigned.
- 25-Hydroxyvitamin D3 + H+ + NADPH + O2 -> 24R,25-Dihydroxyvitamin D3 + H2O + NADP+ in the mitochondrion. 24,25VITD3Hm, no gene assigned.
- 24R,25-Dihydroxyvitamin D3 + H+ + NADPH + O2 -> 1-alpha,24R,25-Trihydroxyvitamin D3 + H2O + NADP+ in the mitochondrion. 1a,24,25VITD3Hm, no gene assigned.
- 25-Hydroxyvitamin D3 + H+ + NADPH + O2 -> 1-alpha,25-Dihydroxyvitamin D3 + H2O + NADP+ in the mitochondrion. 1-alpha-Vitamin D-25-hydroxylase (D3), no gene assigned.
- 1-alpha,25-Dihydroxyvitamin D3 + H+ + NADPH + O2 -> 1-alpha,24R,25-Trihydroxyvitamin D3 + H2O + NADP+ in the mitochondrion. 1a,25VITD3Hm, no gene assigned.
- ATP C10H12N5O13P3 + CoA + 3alpha,7alpha-Dihydroxy-5beta-cholestanate -> AMP C10H12N5O7P + 3alpha,7alpha-Dihydroxy-5beta-cholestanoyl-CoA + Diphosphate in the peroxisome. Very-long-chain-fatty-acid-CoA ligase (EC 6.2.1.7), no gene assigned.
- 3alpha,7alpha-Dihydroxy-5beta-cholestanoyl-CoA + 0.5 O2 -> 3alpha,7alpha-Dihydroxy-5beta-cholest-24-enoyl-CoA + H2O in the peroxisome. Alpha-methylacyl-CoA racemase (reductase), no gene assigned.
- 3alpha,7alpha-Dihydroxy-5beta-cholest-24-enoyl-CoA + FADH2 + 0.5 O2 -> FAD + 3alpha,7alpha,24-Trihydroxy-5beta-cholestanoyl-CoA in the peroxisome. Acyl-Coenzyme A oxidase 2, branched chain, no gene assigned.
- H+ + NADPH + O2 + 3alpha,7alpha,24-Trihydroxy-5beta-cholestanoyl-CoA -> 3alpha,7alpha,12alpha,26-Tetrahydroxy-5beta-cholestane + 2 H2O + NADP+ in the peroxisome. Hydroxysteroid (17-beta) dehydrogenase 4, no gene assigned.
- CoA + 3alpha,7alpha,12alpha,26-Tetrahydroxy-5beta-cholestane -> Chenodeoxyglycocholoyl-CoA + Propanoyl-CoA in the peroxisome. Peroxisomal thiolase 2, no gene assigned.
- CoA + 3alpha,7alpha-Dihydroxy-5beta-cholestanoyl-CoA + O2 -> Chenodeoxycholoyl coenzyme a + H2O + Propanoyl-CoA in the peroxisome. Peroxisomal thiolase 2, no gene assigned.
- ATP C10H12N5O13P3 + CoA + 3alpha,7alpha-Dihydroxy-5beta-cholestanate -> AMP C10H12N5O7P + 3alpha,7alpha-Dihydroxy-5beta-cholestanoyl-CoA + Diphosphate in the endoplasmic_reticulum. Very-long-chain-fatty-acid-CoA ligase (EC 6.2.1.7), no gene assigned.
- 3alpha,7alpha-Dihydroxy-5beta-cholestanoyl-CoA + 0.5 O2 -> 3alpha,7alpha-Dihydroxy-5beta-cholest-24-enoyl-CoA + H2O in the endoplasmic_reticulum. Alpha-methylacyl-CoA racemase (reductase), no gene assigned.
- ATP C10H12N5O13P3 + CoA + 3alpha,7alpha,12alpha-Trihydroxy-5beta-cholestanoate -> AMP C10H12N5O7P + 3alpha,7alpha,12alpha-Trihydroxy-5beta-cholestanoyl-CoA + Diphosphate in the peroxisome. Very-long-chain-fatty-acid-CoA ligase (EC 6.2.1.7), no gene assigned.
- 3alpha,7alpha,12alpha-Trihydroxy-5beta-cholestanoyl-CoA -> 3alpha,7alpha,12alpha-Trihydroxy-5beta-cholestanoyl-CoA(S) in the peroxisome. Alpha-methylacyl-CoA racemase, no gene assigned.
- 3alpha,7alpha,12alpha-Trihydroxy-5beta-cholestanoyl-CoA(S) + FADH2 + O2 -> 3alpha,7alpha,12alpha-Trihydroxy-5beta-cholest-24-enoyl-CoA + FAD + 2 H2O in the peroxisome. Acyl-Coenzyme A oxidase 2, branched chain, no gene assigned.
- 3alpha,7alpha,12alpha-Trihydroxy-5beta-cholest-24-enoyl-CoA + H+ + NADPH + O2 -> 3alpha,7alpha,12alpha-Trihydroxy-5beta-24-oxocholestanoyl-CoA + H2O + NADP+ in the peroxisome. Hydroxysteroid (17-beta) dehydrogenase 4, no gene assigned.
- 3alpha,7alpha,12alpha-Trihydroxy-5beta-24-oxocholestanoyl-CoA + CoA -> Choloyl-CoA(4-) + Propanoyl-CoA in the peroxisome. Peroxisomal thiolase 2 (EC 2.3.1.176), no gene assigned.
- ATP C10H12N5O13P3 + CoA + 3alpha,7alpha,12alpha-Trihydroxy-5beta-cholestanoate -> AMP C10H12N5O7P + 3alpha,7alpha,12alpha-Trihydroxy-5beta-cholestanoyl-CoA + Diphosphate in the endoplasmic_reticulum. Very-long-chain-fatty-acid-CoA ligase (EC 6.2.1.7), no gene assigned.
- 3alpha,7alpha,12alpha-Trihydroxy-5beta-cholestanoyl-CoA -> 3alpha,7alpha,12alpha-Trihydroxy-5beta-cholestanoyl-CoA(S) in the endoplasmic_reticulum. Alpha-methylacyl-CoA racemase, no gene assigned.
- H2O + Hypoxanthine + O2 -> Hydrogen peroxide + Xanthine in the peroxisome. Xanthine oxidase (EC 1.17.3.2), no gene assigned.
- Ser-Gly/Ala-X-Gly + UDP-D-xylose -> H+ + UDP C9H11N2O12P2 + Xyl-L-Ser (protein) in the endoplasmic_reticulum. UDP-xylose:protein xylosyltransferase, endoplasmic reticulum, no gene assigned.
- FMN C17H19N4O9P + H2O -> Phosphate + Riboflavin C17H20N4O6 in the cytoplasm. ACP1(FMN), no gene assigned.
- ATP C10H12N5O13P3 + Riboflavin C17H20N4O6 -> ADP C10H12N5O10P2 + FMN C17H19N4O9P + H+ in the cytoplasm. Riboflavin kinase (EC 2.7.1.26), no gene assigned.
- ATP C10H12N5O13P3 + FMN C17H19N4O9P + H+ -> FAD + Diphosphate in the cytoplasm. FMN adenylyltransferase (EC 2.7.7.2), no gene assigned.
- dad-2 + H+ + H2O -> Deoxyinosine + Ammonium in the cytoplasm. Deoxyadenosine deaminase (EC 3.5.4.4), no gene assigned.
- ATP C10H12N5O13P3 + dad-2 -> ADP C10H12N5O10P2 + DAMP C10H12N5O6P + H+ in the cytoplasm. Deoxyadenosine kinase (EC 2.7.1.145, 2.7.1.74, 2.7.1.76), no gene assigned.
- DAMP C10H12N5O6P + H2O -> dad-2 + Phosphate in the cytoplasm. 5'-nucleotidase (dAMP) (EC 3.1.3.5, 3.1.3.89), no gene assigned.
- ATP C10H12N5O13P3 + Deoxyuridine -> ADP C10H12N5O10P2 + DUMP C9H11N2O8P + H+ in the mitochondrion. Deoxyuridine kinase (ATP:Deoxyuridine), mitochondrial (EC 2.7.1.145, 2.7.1.21), no gene assigned.
- DUMP C9H11N2O8P + H2O -> Deoxyuridine + Phosphate in the mitochondrion. 5'-nucleotidase (dUMP),mitochondrial (EC 3.1.3.5, 3.1.3.89), no gene assigned.
- ATP C10H12N5O13P3 + DUMP C9H11N2O8P <-> ADP C10H12N5O10P2 + DUDP C9H11N2O11P2 in the mitochondrion. Uridylate kinase (dUMP), mitochondrial (EC 2.7.4.13, 2.7.4.4, 2.7.4.9), no gene assigned.
- ATP C10H12N5O13P3 + DUDP C9H11N2O11P2 <-> ADP C10H12N5O10P2 + DUTP C9H11N2O14P3 in the mitochondrion. ATP:dUDP phosphotransferase, mitochondria (EC 2.7.4.6), no gene assigned.
- DUTP C9H11N2O14P3 + H2O -> DUMP C9H11N2O8P + H+ + Diphosphate in the mitochondrion. DUTP diphosphatase (EC 3.6.1.-, 3.6.1.23, 3.6.1.9), no gene assigned.
- Electron transfer flavoprotein oxidized + FADH2 -> Electron transfer flavoprotein reduced + FAD in the mitochondrion. Electron transfer flavoprotein, no gene assigned.
- Electron transfer flavoprotein reduced + Ubiquinone-10 -> Electron transfer flavoprotein oxidized + Ubiquinol-10 in the mitochondrion. Electron transfer flavoprotein-ubiquinone oxidoreductase, no gene assigned.
- H2O + Pyridoxamine 5'-phosphate -> Phosphate + Pyridoxamine in the cytoplasm. Hypothetical enyme (EC 3.1.3.74), no gene assigned.
- ATP C10H12N5O13P3 + Pyridoxamine -> ADP C10H12N5O10P2 + H+ + Pyridoxamine 5'-phosphate in the cytoplasm. Pyridoxamine kinase (EC 2.7.1.35), no gene assigned.
- DTMP C10H13N2O8P + H2O -> Phosphate + Thymidine C10H14N2O5 in the mitochondrion. 5'-nucleotidase (dTMP), mitochondrial (EC 3.1.3.35, 3.1.3.5, 3.1.3.89), no gene assigned.
- ATP C10H12N5O13P3 + Thymidine C10H14N2O5 -> ADP C10H12N5O10P2 + DTMP C10H13N2O8P + H+ in the mitochondrion. Thymidine kinase (ATP:thymidine) (EC 2.7.1.145, 2.7.1.21), no gene assigned.
- H2O + Pyridoxine 5'-phosphate -> Phosphate + Pyridoxine in the cytoplasm. Pyridoxine 5-phosphate phosphatase (EC 3.1.3.74), no gene assigned.
- ATP C10H12N5O13P3 + Pyridoxine -> ADP C10H12N5O10P2 + H+ + Pyridoxine 5'-phosphate in the cytoplasm. Pyridoxine kinase (EC 2.7.1.35), no gene assigned.
- H2O + Phosphatidylinositol-3,4,5-trisphosphate (Homo sapiens) -> Phosphatidylinositol-3,4-bisphosphate (Homo sapiens) + Phosphate in the nucleus. Phosphatidylinositol-3,4,5-trisphosphate 5-phosphatase, nuclear, no gene assigned.
- H2O + Phosphatidylinositol-3,4-bisphosphate (Homo sapiens) -> 1-Phosphatidyl-1D-myo-inositol 4-phosphate (Homo sapiens) + Phosphate in the nucleus. Phosphatidylinositol-3,4-bisphosphate 3-phosphatase, nuclear, no gene assigned.
- ATP C10H12N5O13P3 + 1-Phosphatidyl-1D-myo-inositol 4-phosphate (Homo sapiens) -> ADP C10H12N5O10P2 + H+ + Phosphatidylinositol-3,4-bisphosphate (Homo sapiens) in the nucleus. Phosphatidylinositol 4-phosphate 3-kinase, nuclear, no gene assigned.
- H2O + Phosphatidylinositol-3,4-bisphosphate (Homo sapiens) -> 1-Phosphatidyl-1D-myo-inositol 3-phosphate (Homo sapiens) + Phosphate in the nucleus. Phosphatidylinositol-3,4-bisphosphate 4-phosphatase, nuclear, no gene assigned.
- H2O + 1-Phosphatidyl-1D-myo-inositol 3-phosphate (Homo sapiens) -> Phosphatidylinositol (homo sapiens) + Phosphate in the nucleus. Phosphatidylinositol-3-phosphate 3-phosphatase, nuclear, no gene assigned.
- ATP C10H12N5O13P3 + Phosphatidylinositol (homo sapiens) -> ADP C10H12N5O10P2 + H+ + 1-Phosphatidyl-1D-myo-inositol 3-phosphate (Homo sapiens) in the nucleus. Phosphatidylinositol 3-kinase, nuclear, no gene assigned.
- ATP C10H12N5O13P3 + 1-Phosphatidyl-1D-myo-inositol 3-phosphate (Homo sapiens) -> ADP C10H12N5O10P2 + H+ + Phosphatidylinositol-3,4-bisphosphate (Homo sapiens) in the nucleus. Phosphatidylinositol 3-phosphate 4-kinase, nuclear, no gene assigned.
- ATP C10H12N5O13P3 + Phosphatidylinositol-3,4-bisphosphate (Homo sapiens) -> ADP C10H12N5O10P2 + H+ + Phosphatidylinositol-3,4,5-trisphosphate (Homo sapiens) in the nucleus. Phosphatidylinositol 3,4-bisphosphate 5-kinase, nuclear, no gene assigned.
- ATP C10H12N5O13P3 + Phosphatidylinositol (homo sapiens) -> ADP C10H12N5O10P2 + H+ + 1-Phosphatidyl-1D-myo-inositol 4-phosphate (Homo sapiens) in the nucleus. Phosphatidylinositol 4-kinase, nuclear, no gene assigned.
- H2O + 1-Phosphatidyl-1D-myo-inositol 4-phosphate (Homo sapiens) -> Phosphatidylinositol (homo sapiens) + Phosphate in the nucleus. Phosphatidylinositol-4-phosphate 4-phosphatase, nuclear, no gene assigned.
- ATP C10H12N5O13P3 + Phosphatidylinositol (homo sapiens) -> ADP C10H12N5O10P2 + H+ + 1-Phosphatidyl-1D-myo-inositol 5-phosphate (Homo sapiens) in the nucleus. Phosphatidylinositol 5-kinase, nuclear, no gene assigned.
- ATP C10H12N5O13P3 + 1-Phosphatidyl-1D-myo-inositol 5-phosphate (Homo sapiens) -> ADP C10H12N5O10P2 + H+ + Phosphatidylinositol 4,5-bisphosphate (Homo sapiens) in the nucleus. Phosphatidylinositol-5-phosphate 4-kinase, nuclear, no gene assigned.
- ATP C10H12N5O13P3 + Phosphatidylinositol 4,5-bisphosphate (Homo sapiens) -> ADP C10H12N5O10P2 + H+ + Phosphatidylinositol-3,4,5-trisphosphate (Homo sapiens) in the nucleus. Phosphatidylinositol 4,5-bisphosphate 3-kinase, nuclear, no gene assigned.
- H2O + Phosphatidylinositol 4,5-bisphosphate (Homo sapiens) -> 1-Phosphatidyl-1D-myo-inositol 4-phosphate (Homo sapiens) + Phosphate in the nucleus. Phosphatidylinositol-4,5-bisphosphate 5-phosphatase, nuclear, no gene assigned.
- ATP C10H12N5O13P3 + 1-Phosphatidyl-1D-myo-inositol 4-phosphate (Homo sapiens) -> ADP C10H12N5O10P2 + H+ + Phosphatidylinositol 4,5-bisphosphate (Homo sapiens) in the nucleus. Phosphatidylinositol 4-phosphate 5-kinase, nuclear, no gene assigned.
- H2O + Thiamine diphosphate -> H+ + Phosphate + Thiamin monophosphate in the cytoplasm. Thiamin pyrophosphatase (EC 3.6.1, 3.6.1.-, 3.6.1.15), no gene assigned.
- H2O + Thiamin monophosphate -> Phosphate + Thiamin in the cytoplasm. Thiamin phosphatase (EC 3.1.3.2), no gene assigned.
- ATP C10H12N5O13P3 + Thiamin -> AMP C10H12N5O7P + H+ + Thiamine diphosphate in the cytoplasm. Thiamine diphosphokinase (EC 2.7.6.2), no gene assigned.
- ATP C10H12N5O13P3 + Thiamine diphosphate -> ADP C10H12N5O10P2 + Thiamin triphosphate C12H16N4O10P3S in the cytoplasm. Thiamine diphosphate kinase (EC 2.7.4.15, 2.7.6.2), no gene assigned.
- H2O + Thiamin triphosphate C12H16N4O10P3S -> H+ + Phosphate + Thiamine diphosphate in the cytoplasm. Thiamine-triphosphatase (EC 3.6.1.28), no gene assigned.